Reaction: 1,2-Diacyl-sn-glycerol(16:0/16:1(9Z)) (MNXM1091511) + Phosphatidylethanolamine(18:0/18:3(6Z,9Z,12Z)) (MNXM1093871) = Triacylglycerol (16:0/16:1(9Z)/18:3(6Z,9Z,12Z)) (MNXM1094178) + 1-octadecanoyl-sn-glycero-3-phosphoethanolamine (MNXM722840)
Not balanced or not checked.
Compounds:
- 1,2-Diacyl-sn-glycerol(16:0/16:1(9Z)) (MNXM1091511; biggM:12dgr1601619Z)
- Phosphatidylethanolamine(18:0/18:3(6Z,9Z,12Z)) (MNXM1093871; biggM:pe180183n6)
- Triacylglycerol (16:0/16:1(9Z)/18:3(6Z,9Z,12Z)) (MNXM1094178; biggM:tag1601619Z183n6)
- 1-octadecanoyl-sn-glycero-3-phosphoethanolamine (MNXM722840; chebi:75036), C23H48NO7P, charge 0, SMILES CCCCCCCCCCCCCCCCCC(=O)OC[C@@H](O)COP(=O)([O-])OCC[NH3+]

The same reaction in each source database:
- BiGG: 1-Acyl-sn-glycero-3-phosphoethanolamine (n-C18:0) + Triacylglycerol (16:0/16:1(9Z)/18:3(6Z,9Z,12Z)) = 1,2-Diacyl-sn-glycerol(16:0/16:1(9Z)) + Phosphatidylethanolamine(18:0/18:3(6Z,9Z,12Z))

Names: Phospholipid: diacylglycerol acyltransferase (16:0/16:1(9Z)/18:3(6Z,9Z,12Z))

Source identifiers: BiGG PLDAGAT_PALM_HDE_GLNA_PE_12_c
MetaNetX MNXR161990
